BioModels MODEL1111240000: Huthmacher2010_MetabolicNetwork_P.falciparum (part 5 of 9)

Publication: PMID 20807400

This model is from the article:
Antimalarial drug targets in Plasmodium falciparum predicted by stage-specific metabolic network analysis.
Huthmacher C, Hoppe A, Bulik S, Holzhütter HG. BMC Syst Biol. 2010 Aug 31;4:120. 20807400 ,
Abstract:
BACKGROUND:
Despite enormous efforts to combat malaria the disease still afflicts up to half a billion people each year of which more than one million die. Currently no approved vaccine is available and resistances to antimalarials are widely spread. Hence, new antimalarial drugs are urgently needed. RESULTS:
Here, we present a computational analysis of the metabolism of Plasmodium falciparum, the deadliest malaria pathogen. We assembled a compartmentalized metabolic model and predicted life cycle stage specific metabolism with the help of a flux balance approach that integrates gene expression data. Predicted metabolite exchanges between parasite and host were found to be in good accordance with experimental findings when the parasite's metabolic network was embedded into that of its host (erythrocyte). Knock-out simulations identified 307 indispensable metabolic reactions within the parasite. 35 out of 57 experimentally demonstrated essential enzymes were recovered and another 16 enzymes, if additionally the assumption was made that nutrient uptake from the host cell is limited and all reactions catalyzed by the inhibited enzyme are blocked. This predicted set of putative drug targets, shown to be enriched with true targets by a factor of at least 2.75, was further analyzed with respect to homology to human enzymes, functional similarity to therapeutic targets in other organisms and their predicted potency for prophylaxis and disease treatment. CONCLUSIONS:
The results suggest that the set of essential enzymes predicted by our flux balance approach represents a promising starting point for further drug development.

236. T176: 5-Aminolevulinate [apicoplast] <=> 5-Aminolevulinate [cytosol]
237. Q00136_er: Phosphatidylethanolamine [endoplasmic_reticulum] + ManAlpha1-2ManAlpha1-2ManAlpha1-6ManAlpha1-4GlcN-PI-Palm <=> EtN-P6-ManAlpha1-2ManAlpha1-2ManAlpha1-6ManAlpha1-4GlcN-PI-Palm [endoplasmic_reticulum]
238. R05875_a: NAD+ [apicoplast] + Reduced ferredoxin [apicoplast] <=> NADH [apicoplast] + Oxidized ferredoxin [apicoplast] + H+ [apicoplast]
239. R02134_c: Thiamin [cytosol] + ATP [cytosol] <=> ADP [cytosol] + Thiamin monophosphate
240. R00316_c: ATP [cytosol] + Acetate <=> Pyrophosphate [cytosol] + Acetyl adenylate
241. T223: GTP [cytosol] <=> GTP [nucleus]
242. R04537_a: (3R)-3-Hydroxyoctanoyl-[acyl-carrier protein] [apicoplast] <=> trans-Oct-2-enoyl-[acp] [apicoplast] + H2O [apicoplast]
243. Q00001_m: NADP+ [mitochondrion] + active-glutathione-reductase [mitochondrion] + 2 Glutathione [mitochondrion] <=> Glutathione disulfide [mitochondrion] + NADPH [mitochondrion] + H+ [mitochondrion]
244. T340: Phosphatidylethanolamine [cytosol] <=> Phosphatidylethanolamine [endoplasmic_reticulum]
245. T124: ATP [cytosol] + H2O [cytosol] + Calcium [cytosol] <=> Calcium [golgi] + Orthophosphate [cytosol] + ADP [cytosol]
246. T330: 1-Deoxy-D-xylulose 5-phosphate [apicoplast] <=> 1-Deoxy-D-xylulose 5-phosphate [cytosol]
247. T111: UMP [endoplasmic_reticulum] + UDP-D-galactose [cytosol] <=> UMP [cytosol] + UDP-D-galactose [endoplasmic_reticulum]
248. R01702_m: Enzyme N6-(lipoyl)lysine [mitochondrion] + 4-Methyl-2-oxopentanoate [mitochondrion] <=> CO2 [mitochondrion] + [Dihydrolipoyllysine-residue (2-methylpropanoyl)transferase]S-(3-methylbutanoyl)dihydrolipoyllysine
249. Q00093_m: Genistein [mitochondrion] + Dimethylallyl diphosphate [mitochondrion] <=> Pyrophosphate [mitochondrion] + isowighteone [mitochondrion]
250. R04866_n: Protein N6-methyl-L-lysine + S-Adenosyl-L-methionine [nucleus] <=> Protein N6,N6-dimethyl-L-lysine + S-Adenosyl-L-homocysteine [nucleus]
251. R01049_a: D-Ribose 5-phosphate [apicoplast] + ATP [apicoplast] <=> AMP [apicoplast] + 5-Phospho-alpha-D-ribose 1-diphosphate [apicoplast]
252. R04764_a: S-Adenosyl-L-methionine [apicoplast] + 2-Hydroxyestradiol-17beta [apicoplast] <=> 2-Methoxyestradiol-17beta [apicoplast] + S-Adenosyl-L-homocysteine [apicoplast]
253. T328: CoA [apicoplast] <=> CoA [cytosol]
254. T296: tRNA(Ile) [cytosol] <=> tRNA(Ile) [mitochondrion]
255. R01063_c: NADP+ [cytosol] + Orthophosphate [cytosol] + (2R)-2-Hydroxy-3-(phosphonooxy)-propanal [cytosol] <=> NADPH [cytosol] + H+ [cytosol] + 3-Phospho-D-glyceroyl phosphate [cytosol]
256. T371: Oxidized ferredoxin [cytosol] <=> Oxidized ferredoxin [apicoplast]
257. R00885_c: GTP [cytosol] + D-Mannose 1-phosphate <=> Pyrophosphate [cytosol] + GDP-mannose [cytosol]
258. R00328_a: GDP [apicoplast] + H2O [apicoplast] <=> GMP [apicoplast] + Orthophosphate [apicoplast]
259. T212: L-Aspartate [food_vacuole] <=> L-Aspartate [cytosol]
260. T349: Pyruvate [cytosol] <=> Pyruvate [apicoplast]
261. R05351_a: CoA [apicoplast] + Ethylene oxide + NAD+ [apicoplast] <=> NADH [apicoplast] + Acetyl-CoA [apicoplast] + H+ [apicoplast]
262. R02331_c: dUDP [cytosol] + ATP [cytosol] <=> ADP [cytosol] + dUTP [cytosol]
263. R01890_c: CTP [cytosol] + Choline phosphate <=> Pyrophosphate [cytosol] + CDP-choline
264. R01503_c: N-Acylsphingosine [cytosol] + CDP-ethanolamine <=> Ceramide phosphoethanolamine + CMP [cytosol]
265. R00514_a: CDP [apicoplast] + H2O [apicoplast] <=> Orthophosphate [apicoplast] + CMP [apicoplast]
266. T404: Dolichyl phosphate [endoplasmic_reticulum] <=> Dolichyl phosphate [cytosol]
267. R01561_c: Orthophosphate [cytosol] + Adenosine [cytosol] <=> alpha-D-Ribose 1-phosphate + Adenine
268. R07675_c: L-Galactose + NAD+ [cytosol] <=> L-Galactono-1,4-lactone + H+ [cytosol] + NADH [cytosol]
269. R08218_c: C16636_c + ATP [cytosol] + L-Serine [cytosol] <=> Pyrophosphate [cytosol] + AMP [cytosol] + L-Seryl-tRNA [cytosol]
270. R06872_a: sn-Glycerol 3-phosphate [apicoplast] + Acyl-CoA [apicoplast] <=> CoA [apicoplast] + 2-Acyl-sn-glycerol 3-phosphate
271. Q00135_er: ManAlpha1-2ManAlpha1-6ManAlpha1-4GlcN-PI-Palm [endoplasmic_reticulum] + Dolichyl phosphate D-mannose [endoplasmic_reticulum] <=> Dolichyl phosphate [endoplasmic_reticulum] + ManAlpha1-2ManAlpha1-2ManAlpha1-6ManAlpha1-4GlcN-PI-Palm
272. R00120_c: 2 Glutathione [cytosol] + Oxygen [cytosol] <=> Glutathione disulfide [cytosol] + H2O2 [cytosol]
273. R03234_a: Sorbitol 6-phosphate + NADP+ [apicoplast] <=> H+ [apicoplast] + NADPH [apicoplast] + Sorbose 1-phosphate
274. T131: Pyrophosphate [cytosol] + H+ [cytosol] <=> H+ [food_vacuole] + 2 Orthophosphate [cytosol]
275. T113: UDP-N-acetyl-D-glucosamine [cytosol] + UMP [endoplasmic_reticulum] <=> UDP-N-acetyl-D-glucosamine [endoplasmic_reticulum] + UMP [cytosol]
276. Q00108_m: Thiamin diphosphate [mitochondrion] + 2-Oxoadipate <=> CO2 [mitochondrion] + 4-carboxy-1-hydroxybutylthiamine diphosphate [mitochondrion]
277. R01055_m: Uracil [mitochondrion] + D-Ribose 5-phosphate [mitochondrion] <=> Pseudouridine 5'-phosphate [mitochondrion] + H2O [mitochondrion]
278. R00257_c: L-Glutamine [cytosol] + ATP [cytosol] + H2O [cytosol] + Deamino-NAD+ <=> Pyrophosphate [cytosol] + AMP [cytosol] + NAD+ [cytosol] + L-Glutamate [cytosol]
279. T29: L-Threonine [cytosol_host] <=> L-Threonine [cytosol]
280. R07035_m: 15(S)-HPETE [mitochondrion] + 2 Glutathione [mitochondrion] <=> Glutathione disulfide [mitochondrion] + (15S)-15-Hydroxy-5,8,11-cis-13-trans-eicosatetraenoate [mitochondrion] + H2O [mitochondrion]
281. R05064_c: H2O [cytosol] + 3-Hydroxy-2-methylpropanoyl-CoA <=> CoA [cytosol] + 3-Hydroxy-2-methylpropanoate
282. T264: GTP [cytosol] <=> GTP [apicoplast]
283. R03664_m: ATP [mitochondrion] + L-Tryptophan [mitochondrion] + tRNA(Trp) [mitochondrion] <=> Pyrophosphate [mitochondrion] + AMP [mitochondrion] + L-Tryptophanyl-tRNA(Trp) [mitochondrion]
284. R02240_a: 1,2-Diacyl-sn-glycerol [apicoplast] + ATP [apicoplast] <=> ADP [apicoplast] + Phosphatidate [apicoplast]
285. R01529_c: D-Ribulose 5-phosphate <=> D-Xylulose 5-phosphate
286. Q00177_n: 0.25 UTP [nucleus] + 0.26 GTP [nucleus] + 0.23 ATP [nucleus] + 0.26 CTP [nucleus] <=> Pyrophosphate [nucleus] + tRNA(Val) [nucleus]
287. R02027_c: H2O [cytosol] + Phosphatidylglycerol [cytosol] <=> sn-Glycerol 3-phosphate [cytosol] + 1,2-Diacyl-sn-glycerol [cytosol]
288. T324: tRNA(Trp) [cytosol] <=> tRNA(Trp) [apicoplast]
289. R00945_c: Glycine [cytosol] + 5,10-Methylenetetrahydrofolate [cytosol] + H2O [cytosol] <=> Tetrahydrofolate [cytosol] + L-Serine [cytosol]
290. T321: tRNA(Pro) [cytosol] <=> tRNA(Pro) [apicoplast]
291. Q00162_n: 0.32 UTP [nucleus] + 0.22 GTP [nucleus] + 0.28 ATP [nucleus] + 0.18 CTP [nucleus] <=> Pyrophosphate [nucleus] + tRNA(Asp) [nucleus]
292. R00888_c: GDP-mannose [cytosol] <=> H2O [cytosol] + GDP-4-dehydro-6-deoxy-D-mannose
293. R07411_m: Heme [mitochondrion] <=> Heme O
294. R00127_m: AMP [mitochondrion] + ATP [mitochondrion] <=> 2 ADP [mitochondrion]
295. Q00137_a: Phosphatidylethanolamine [apicoplast] + ManAlpha1-2ManAlpha1-6ManAlpha1-4GlcN-PI-Palm [apicoplast] <=> EtN-P6-ManAlpha1-2ManAlpha1-6ManAlpha1-4GlcN-PI-Palm [apicoplast]
296. Q00130_c: N-Acetyl-D-glucosaminyldiphosphodolichol + 10 Dolichyl phosphate D-mannose [cytosol] <=> Dolichyl diphosphooligosaccharide [cytosol]
297. T283: L-Arginine [cytosol] <=> L-Arginine [mitochondrion]
298. R02092_a: dTDP [apicoplast] + H2O [apicoplast] <=> Orthophosphate [apicoplast] + dTMP [apicoplast]
299. R04921_c: CMP-2-aminoethylphosphonate [cytosol] + N-Acylsphingosine [cytosol] <=> Ceramide 2-aminoethylphosphonate [cytosol] + CMP [cytosol]
300. R04972_a: Uroporphyrinogen I <=> 4 CO2 [apicoplast] + Coproporphyrinogen I
301. Q00183_c: H2O [cytosol] + Protein [cytosol] <=> 0.04 L-Phenylalanine [cytosol] + 0.02 L-Methionine [cytosol] + 0.04 L-Threonine [cytosol] + 0.06 L-Aspartate [cytosol] + 0.03 Glycine [cytosol] + 0.005 L-Tryptophan [cytosol] + 0.02 L-Cysteine [cytosol] + 0.06 L-Tyrosine [cytosol] + 0.09 L-Isoleucine [cytosol] + 0.02 L-Proline [cytosol] + 0.03 L-Arginine [cytosol] + 0.14 L-Asparagine [cytosol] + 0.02 L-Alanine [cytosol] + 0.12 L-Lysine [cytosol] + 0.03 L-Glutamine [cytosol] + 0.04 L-Valine [cytosol] + 0.02 L-Histidine [cytosol] + 0.08 L-Leucine [cytosol] + 0.06 L-Serine [cytosol] + 0.07 L-Glutamate [cytosol]
302. R01326_c: D-Mannose + ATP [cytosol] <=> ADP [cytosol] + D-Mannose 6-phosphate
303. R03665_c: tRNA(Val) [cytosol] + L-Valine [cytosol] + ATP [cytosol] <=> L-Valyl-tRNA(Val) [cytosol] + Pyrophosphate [cytosol] + AMP [cytosol]
304. R01858_a: dGTP [apicoplast] + Pyruvate [apicoplast] <=> Phosphoenolpyruvate [apicoplast] + dGDP [apicoplast]
305. Q00002_v: 2 O2.- [food_vacuole] + 2 H+ [food_vacuole] <=> active-superoxide-dismutase [food_vacuole] + Oxygen [food_vacuole] + H2O2 [food_vacuole]
306. R03024_c: 4-Nitrophenyl phosphate [cytosol] + H2O [cytosol] <=> Orthophosphate [cytosol] + 4-Nitrophenol [cytosol]
307. T280: L-Glutamate [cytosol] <=> L-Glutamate [mitochondrion]
308. T152: H+ [cytosol] + L-Leucine [cytosol] <=> H+ [apicoplast] + L-Leucine [apicoplast]
309. R00698_m: L-Phenylalanine [mitochondrion] <=> 2-Phenylacetamide [mitochondrion]
310. T397: 3',5'-Cyclic AMP [cytosol] <=> 3',5'-Cyclic AMP [mitochondrion]
311. R01055_c: D-Ribose 5-phosphate [cytosol] + Uracil [cytosol] <=> H2O [cytosol] + Pseudouridine 5'-phosphate [cytosol]
312. R02530_a: (R)-S-Lactoylglutathione [apicoplast] <=> Methylglyoxal [apicoplast] + Glutathione [apicoplast]
313. R05577_m: ATP [mitochondrion] + L-Aspartate [mitochondrion] + tRNA(Asp) [mitochondrion] <=> Pyrophosphate [mitochondrion] + AMP [mitochondrion] + L-Aspartyl-tRNA(Asp) [mitochondrion]
314. R05918_c: 6-(alpha-D-Glucosaminyl)-1-phosphatidyl-1D-myo-inositol [cytosol] + Palmitoyl-CoA [cytosol] <=> CoA [cytosol] + G00145_c
315. R00771_c: D-Glucose 6-phosphate <=> D-Fructose 6-phosphate [cytosol]
316. T189: Oxidized thioredoxin [cytosol] <=> Oxidized thioredoxin [nucleus]
317. R04481_c: 2-(3-Carboxy-3-aminopropyl)-L-histidine + S-Adenosyl-L-methionine [cytosol] <=> S-Adenosyl-L-homocysteine [cytosol] + 2-[3-Carboxy-3-(methylammonio)propyl]-L-histidine
318. R00893_c: L-Cysteine [cytosol] + Oxygen [cytosol] <=> 3-Sulfino-L-alanine
319. Q00019_c: Geranylgeranyl diphosphate [cytosol] + Protein L-cysteine [cytosol] <=> Pyrophosphate [cytosol] + a S-geranylgeranyl protein [cytosol]
320. T144: L-Arginine [cytosol] + H+ [cytosol] <=> H+ [apicoplast] + L-Arginine [apicoplast]
321. T219: dCTP [cytosol] <=> dCTP [nucleus]
322. T76: H+ [cytosol] + Formate [cytosol] <=> H+ [cytosol_host] + Formate [cytosol_host]
323. R01800_m: CDP-diacylglycerol [mitochondrion] + L-Serine [mitochondrion] <=> Phosphatidylserine [mitochondrion] + CMP [mitochondrion]
324. R05577_a: L-Aspartate [apicoplast] + tRNA(Asp) [apicoplast] + ATP [apicoplast] <=> AMP [apicoplast] + Pyrophosphate [apicoplast] + L-Aspartyl-tRNA(Asp) [apicoplast]
325. R03658_m: L-Lysine [mitochondrion] + ATP [mitochondrion] + tRNA(Lys) [mitochondrion] <=> Pyrophosphate [mitochondrion] + AMP [mitochondrion] + L-Lysyl-tRNA [mitochondrion]
326. Q00087_c: Malonyl-[acyl-carrier protein] [cytosol] <=> CO2 [cytosol] + Acetyl-[acyl-carrier protein] [cytosol]
327. R05578_m: L-Glutamate [mitochondrion] + tRNA(Glu) [mitochondrion] + ATP [mitochondrion] <=> Pyrophosphate [mitochondrion] + AMP [mitochondrion] + L-Glutamyl-tRNA(Glu) [mitochondrion]
328. T6: Hypoxanthine [cytosol_host] <=> Hypoxanthine [cytosol]
329. T279: L-Aspartate [cytosol] <=> L-Aspartate [mitochondrion]
330. R01137_c: ATP [cytosol] + dADP [cytosol] <=> ADP [cytosol] + dATP [cytosol]
331. T118: ATP [cytosol] + H2O [cytosol] + Peptide [cytosol] <=> Orthophosphate [cytosol] + ADP [cytosol] + Peptide [golgi]
332. R02412_c: ATP [cytosol] + Shikimate <=> Shikimate 3-phosphate + ADP [cytosol]
333. R01876_c: Uridine + Orthophosphate [cytosol] <=> alpha-D-Ribose 1-phosphate + Uracil [cytosol]
334. R01063_m: Orthophosphate [mitochondrion] + NADP+ [mitochondrion] + (2R)-2-Hydroxy-3-(phosphonooxy)-propanal [mitochondrion] <=> NADPH [mitochondrion] + 3-Phospho-D-glyceroyl phosphate [mitochondrion] + H+ [mitochondrion]
335. T81: Copper [cytosol_host] <=> Copper [cytosol]
336. R00619_a: ATP [apicoplast] + Thiamin [apicoplast] <=> AMP [apicoplast] + Thiamin diphosphate [apicoplast]
337. R00286_c: UDP-glucose [cytosol] + 2 NAD+ [cytosol] + H2O [cytosol] <=> 2 H+ [cytosol] + 2 NADH [cytosol] + UDP-glucuronate
338. T103: (9Z)-Hexadecenoic acid [cytosol_host] <=> (9Z)-Hexadecenoic acid [cytosol]
339. T389: GDP [cytosol] <=> GDP [apicoplast]
340. R03469_c: ATP [cytosol] + 1-Phosphatidyl-1D-myo-inositol 4-phosphate <=> 1-Phosphatidyl-D-myo-inositol 4,5-bisphosphate + ADP [cytosol]
341. T260: dGTP [cytosol] <=> dGTP [apicoplast]
342. Q00117_a: (9Z)-Hexadecenoic acid [apicoplast] + CoA [apicoplast] + ATP [apicoplast] <=> AMP [apicoplast] + Pyrophosphate [apicoplast] + (9Z)-Hexadecenoyl-CoA [apicoplast]
343. R01933_m: CoA [mitochondrion] + NAD+ [mitochondrion] + 2-Oxoadipate <=> NADH [mitochondrion] + CO2 [mitochondrion] + Glutaryl-CoA [mitochondrion] + H+ [mitochondrion]
344. T163: Magnesium [cytosol] + ATP [cytosol] <=> Orthophosphate [cytosol] + ADP [cytosol] + Magnesium [apicoplast]
345. Q00143_a: 2-C-Methyl-D-erythritol 2,4-cyclodiphosphate + 2 H+ [apicoplast] + Reduced ferredoxin [apicoplast] <=> Oxidized ferredoxin [apicoplast] + 1-Hydroxy-2-methyl-2-butenyl 4-diphosphate + H2O [apicoplast]
346. Q00129_m: Reduced ferredoxin [mitochondrion] + 2 Fe2+ [mitochondrion] + protein-S-sulfanylcysteine [mitochondrion] <=> Fe-S complex [mitochondrion] + Protein L-cysteine [mitochondrion] + Oxidized ferredoxin [mitochondrion]
347. R00698_a: L-Phenylalanine [apicoplast] <=> 2-Phenylacetamide [apicoplast]
348. R00114_c: NADP+ [cytosol] + 2 L-Glutamate [cytosol] <=> L-Glutamine [cytosol] + NADPH [cytosol] + 2-Oxoglutarate [cytosol] + H+ [cytosol]
349. T83: L-Proline [cytosol_host] <=> L-Proline [cytosol]
350. R03158_c: CoA [cytosol] + 3-Hydroxypropanoate <=> 3-Hydroxypropionyl-CoA + H2O [cytosol]
351. R04621_c: 2-Amino-4-hydroxy-6-(D-erythro-1,2,3-trihydroxypropyl)-7,8-dihydropteridine + Orthophosphate [cytosol] <=> Dihydroneopterin phosphate + H2O [cytosol]
352. T126: H+ [food_vacuole] + Magnesium [food_vacuole] <=> Magnesium [cytosol] + H+ [cytosol]
353. T188: Thioredoxin [cytosol] <=> Thioredoxin [nucleus]
354. R00602_m: Methanol [mitochondrion] + H2O2 [mitochondrion] <=> Formaldehyde [mitochondrion] + 2 H2O [mitochondrion]
355. R02973_c: H2O [cytosol] + Pantetheine <=> Pantothenate [cytosol] + Cysteamine
356. R04958_a: NAD+ [apicoplast] + Octanoyl-[acp] [apicoplast] <=> NADH [apicoplast] + H+ [apicoplast] + trans-Oct-2-enoyl-[acp] [apicoplast]
357. R01644_c: 4-Hydroxybutanoic acid + NAD+ [cytosol] <=> Succinate semialdehyde + H+ [cytosol] + NADH [cytosol]
358. R00291_c: UDP-glucose [cytosol] <=> UDP-D-galactose [cytosol]
359. R07460_m: L-Cysteine [mitochondrion] + C15811 [mitochondrion] <=> L-Alanine [mitochondrion] + C15812 [mitochondrion]
360. R02324_c: N-Ribosylnicotinamide + ATP [cytosol] <=> Nicotinamide D-ribonucleotide + ADP [cytosol]
361. R04355_a: Malonyl-[acyl-carrier protein] [apicoplast] + Acetyl-[acyl-carrier protein] [apicoplast] <=> Acetoacetyl-[acp] [apicoplast] + CO2 [apicoplast] + Acyl-carrier protein [apicoplast]
362. R02017_c: H2O [cytosol] + Oxidized thioredoxin [cytosol] + dADP [cytosol] <=> Thioredoxin [cytosol] + ADP [cytosol]
363. R02571_m: Enzyme N6-(dihydrolipoyl)lysine [mitochondrion] + Glutaryl-CoA [mitochondrion] <=> CoA [mitochondrion] + S-Glutaryldihydrolipoamide [mitochondrion]
364. R07459_m: C15810 [mitochondrion] + ATP [mitochondrion] <=> Pyrophosphate [mitochondrion] + C15813 [mitochondrion]
365. R00178_c: S-Adenosyl-L-methionine [cytosol] <=> CO2 [cytosol] + S-Adenosylmethioninamine
366. T125: H+ [food_vacuole] + Calcium [food_vacuole] <=> Calcium [cytosol] + H+ [cytosol]
367. T339: G00145_c <=> G00145_er
368. R00416_c: N-Acetyl-alpha-D-glucosamine 1-phosphate + UTP [cytosol] <=> Pyrophosphate [cytosol] + UDP-N-acetyl-D-glucosamine [cytosol]
369. T353: S-Adenosyl-L-homocysteine [mitochondrion] <=> S-Adenosyl-L-homocysteine [cytosol]
370. Q00089_m: 2'-Hydroxygenistein [mitochondrion] + Dimethylallyl diphosphate [mitochondrion] <=> Pyrophosphate [mitochondrion] + Luteone [mitochondrion]
371. R07460_a: L-Cysteine [apicoplast] + C15811 [apicoplast] <=> L-Alanine [apicoplast] + C15812 [apicoplast]
372. R03174_m: Enzyme N6-(dihydrolipoyl)lysine [mitochondrion] + (S)-2-Methylbutanoyl-CoA [mitochondrion] <=> CoA [mitochondrion] + [Dihydrolipoyllysine-residue (2-methylpropanoyl)transferase]S-(2-methylbutanoyl)dihydrolipoyllysine
373. T273: L-Tyrosine [cytosol] <=> L-Tyrosine [mitochondrion]
374. R00335_c: GTP [cytosol] + H2O [cytosol] <=> GDP [cytosol] + Orthophosphate [cytosol]
375. T59: H+ [cytosol_host] + Sodium [cytosol] <=> Sodium [cytosol_host] + H+ [cytosol]
376. R02090_c: ATP [cytosol] + dGMP <=> ADP [cytosol] + dGDP [cytosol]
377. T108: Ethanolamine [cytosol_host] <=> Ethanolamine [cytosol]
378. R04986_m: 3-Octaprenyl-4-hydroxybenzoate <=> CO2 [mitochondrion] + 2-Octaprenylphenol
379. T209: L-Threonine [food_vacuole] <=> L-Threonine [cytosol]
380. T183: Protoporphyrinogen IX [apicoplast] <=> Protoporphyrinogen IX [cytosol]
381. R00086_m: ATP [mitochondrion] + H2O [mitochondrion] <=> Orthophosphate [mitochondrion] + ADP [mitochondrion]
382. R03654_a: tRNA(Gly) [apicoplast] + Glycine [apicoplast] + ATP [apicoplast] <=> AMP [apicoplast] + Glycyl-tRNA(Gly) [apicoplast] + Pyrophosphate [apicoplast]
383. T156: H+ [cytosol] + L-Threonine [cytosol] <=> H+ [apicoplast] + L-Threonine [apicoplast]
384. R03197_a: Uroporphyrinogen III <=> 4 CO2 [apicoplast] + Coproporphyrinogen III [apicoplast]
385. T97: Cholesterol [cytosol_host] <=> Cholesterol [cytosol]
386. R02573_c: Tetrahydrofolate [cytosol] + Trimethylsulfonium <=> Dimethyl sulfide + 5-Methyltetrahydrofolate
387. R00259_c: Acetyl-CoA [cytosol] + L-Glutamate [cytosol] <=> CoA [cytosol] + N-Acetyl-L-glutamate
388. R01218_c: 5,10-Methylenetetrahydrofolate [cytosol] + NAD+ [cytosol] <=> 5,10-Methenyltetrahydrofolate [cytosol] + H+ [cytosol] + NADH [cytosol]
389. R05046_c: H2O [cytosol] + Formamidopyrimidine nucleoside triphosphate <=> 2,5-Diaminopyrimidine nucleoside triphosphate + Formate [cytosol]
390. Q00175_n: 0.28 UTP [nucleus] + 0.25 GTP [nucleus] + 0.26 ATP [nucleus] + 0.21 CTP [nucleus] <=> Pyrophosphate [nucleus] + tRNA(Thr) [nucleus]
391. R00278_c: Pyridoxine phosphate + Oxygen [cytosol] <=> H2O2 [cytosol] + Pyridoxal phosphate
392. T88: Nicotinate [cytosol_host] <=> Nicotinate [cytosol]
393. R03409_c: H2O [cytosol] + Guanosine 3'-diphosphate 5'-triphosphate <=> Guanosine 3',5'-bis(diphosphate) + Orthophosphate [cytosol]
394. R01547_m: dAMP [mitochondrion] + ATP [mitochondrion] <=> dADP [mitochondrion] + ADP [mitochondrion]
395. T274: L-Tryptophan [cytosol] <=> L-Tryptophan [mitochondrion]
396. R00772_c: D-Mannose 6-phosphate <=> D-Fructose 6-phosphate [cytosol]
397. R07764_c: 3-Hydroxyoctadecanoyl-[acp] [cytosol] <=> H2O [cytosol] + (2E)-Octadecenoyl-[acp] [cytosol]
398. R02484_c: Deoxyuridine + Orthophosphate [cytosol] <=> 2-Deoxy-D-ribose 1-phosphate + Uracil [cytosol]
399. R00899_m: H2O [mitochondrion] + Cys-Gly [mitochondrion] <=> Glycine [mitochondrion] + L-Cysteine [mitochondrion]
400. Q00159_n: 0.29 UTP [nucleus] + 0.28 GTP [nucleus] + 0.22 ATP [nucleus] + 0.21 CTP [nucleus] <=> Pyrophosphate [nucleus] + tRNA(Ala) [nucleus]
401. R02087_c: N-Acetyl-D-glucosamine 6-phosphate <=> N-Acetyl-D-mannosamine 6-phosphate
402. R07443_a: 5-Hydroxyconiferyl alcohol [apicoplast] <=> 5-Hydroxy-guaiacyl lignin [apicoplast]
403. Q00158_n: 0.32 UTP [nucleus] + 0.24 GTP [nucleus] + 0.29 ATP [nucleus] + 0.15 CTP [nucleus] <=> Pyrophosphate [nucleus] + tRNA(Tyr) [nucleus]
404. R07273_m: 4-Hydroxybenzoate [mitochondrion] + all-trans-Nonaprenyl diphosphate <=> Pyrophosphate [mitochondrion] + Nonaprenyl-4-hydroxybenzoate
405. R07767_m: 2 Sulfur [mitochondrion] + Protein N6-(octanoyl)lysine [mitochondrion] + 2 S-Adenosyl-L-methionine [mitochondrion] <=> 2 L-Methionine [mitochondrion] + 2 5'-Deoxyadenosine [mitochondrion] + Protein N6-(lipoyl)lysine [mitochondrion]
406. T315: tRNA(His) [cytosol] <=> tRNA(His) [apicoplast]
407. T258: dCTP [cytosol] <=> dCTP [apicoplast]
408. R01961_c: D-Glucosamine + ATP [cytosol] <=> D-Glucosamine 6-phosphate [cytosol] + ADP [cytosol]
409. R01354_c: Propanoate + ATP [cytosol] <=> Pyrophosphate [cytosol] + Propinol adenylate
410. R02023_c: H2O [cytosol] + Oxidized thioredoxin [cytosol] + dUTP [cytosol] <=> Thioredoxin [cytosol] + UTP [cytosol]
411. R07768_m: 2 Sulfur [mitochondrion] + 2 S-Adenosyl-L-methionine [mitochondrion] + Octanoyl-[acp] [mitochondrion] <=> 2 L-Methionine [mitochondrion] + 2 5'-Deoxyadenosine [mitochondrion] + Lipoyl-[acp] [mitochondrion]
412. R07899_c: Acetyl-CoA [cytosol] + (+)-7-Isojasmonic acid CoA <=> CoA [cytosol] + 3-Oxo-OPC4-CoA
413. R07759_a: H+ [apicoplast] + 3-Oxostearoyl-CoA + NADPH [apicoplast] <=> 3-Hydroxyoctadecanoyl-CoA + NADP+ [apicoplast]
414. R02433_c: 2-Oxoglutarate [cytosol] + L-Cysteate <=> 3-Sulfopyruvate + L-Glutamate [cytosol]
415. R02057_c: 1,2-Diacyl-sn-glycerol [cytosol] + CDP-ethanolamine <=> Phosphatidylethanolamine [cytosol] + CMP [cytosol]
416. T192: D-Fructose [cytosol_host] <=> D-Fructose [cytosol]
417. R01268_c: H2O [cytosol] + Nicotinamide [cytosol] <=> Nicotinate [cytosol] + NH3 [cytosol]
418. R05841_a: Glycine [apicoplast] + Phenylacetyl-CoA <=> Phenylacetylglycine + CoA [apicoplast]
419. R00174_c: ATP [cytosol] + Pyridoxal [cytosol] <=> ADP [cytosol] + Pyridoxal phosphate
420. Q00106_c: S-(3-Methylbutanoyl)-dihydrolipoamide + 2-methyl-1-hydroxybutylthiamine diphosphate <=> Thiamin diphosphate [cytosol] + S-(2-Methylbutanoyl)-dihydrolipoamide
421. R06127_c: G00005_c + GDP-mannose [cytosol] <=> GDP [cytosol] + G10526_c
422. T210: L-Asparagine [food_vacuole] <=> L-Asparagine [cytosol]
423. T363: Octadecanoic acid [apicoplast] <=> Octadecanoic acid [cytosol]
424. R03655_c: ATP [cytosol] + L-Histidine [cytosol] + tRNA(His) [cytosol] <=> Pyrophosphate [cytosol] + AMP [cytosol] + L-Histidyl-tRNA(His) [cytosol]
425. R01724_c: Pyrophosphate [cytosol] + Nicotinate D-ribonucleotide <=> 5-Phospho-alpha-D-ribose 1-diphosphate [cytosol] + Nicotinate [cytosol]
426. R01088_a: NAD+ [apicoplast] + H2O [apicoplast] + L-Leucine [apicoplast] <=> NADH [apicoplast] + 4-Methyl-2-oxopentanoate [apicoplast] + H+ [apicoplast] + NH3 [apicoplast]
427. R04639_c: H2O [cytosol] + 2-Amino-4-hydroxy-6-(erythro-1,2,3-trihydroxypropyl)dihydropteridinetriphosphate <=> 2,5-Diamino-6-(5'-triphosphoryl-3',4'-trihydroxy-2'-oxopentyl)-amino-4-oxopyrimidine
428. R01900_m: Isocitrate <=> cis-Aconitate + H2O [mitochondrion]
429. R00014_a: Thiamin diphosphate [apicoplast] + Pyruvate [apicoplast] <=> 2-(alpha-Hydroxyethyl)thiamine diphosphate + CO2 [apicoplast]
430. R03293_c: trans-4-Hydroxy-L-proline + NADP+ [cytosol] <=> NADPH [cytosol] + H+ [cytosol] + L-1-Pyrroline-3-hydroxy-5-carboxylate
431. R01818_c: D-Mannose 6-phosphate <=> D-Mannose 1-phosphate
432. T266: L-Alanine [cytosol] <=> L-Alanine [mitochondrion]
433. R06972_c: H2O [cytosol] + N-Cyclopropylammelide <=> Cyclopropylamine + Cyanuric acid
434. R01398_c: L-Ornithine [cytosol] + Carbamoyl phosphate [cytosol] <=> Orthophosphate [cytosol] + L-Citrulline [cytosol]
435. T85: Spermidine [cytosol_host] <=> Spermidine [cytosol]
436. R02323_c: Nicotinamide D-ribonucleotide + H2O [cytosol] <=> N-Ribosylnicotinamide + Orthophosphate [cytosol]
437. Q00126_a: Oxygen [apicoplast] + 2 H+ [apicoplast] + 2 Ferrocytochrome b5 [apicoplast] + Hexadecanoyl-[acp] [apicoplast] <=> 2 Ferricytochrome b5 [apicoplast] + C16520_a + 2 H2O [apicoplast]
438. R03665_m: tRNA(Val) [mitochondrion] + ATP [mitochondrion] + L-Valine [mitochondrion] <=> L-Valyl-tRNA(Val) [mitochondrion] + Pyrophosphate [mitochondrion] + AMP [mitochondrion]
439. R02918_a: tRNA(Tyr) [apicoplast] + ATP [apicoplast] + L-Tyrosine [apicoplast] <=> AMP [apicoplast] + Pyrophosphate [apicoplast] + L-Tyrosyl-tRNA(Tyr) [apicoplast]
440. R00658_c: 2-Phospho-D-glycerate <=> Phosphoenolpyruvate [cytosol] + H2O [cytosol]
441. R01625_a: CoA [apicoplast] + Apo-[acyl-carrier-protein] <=> Adenosine 3',5'-bisphosphate + Acyl-carrier protein [apicoplast]
442. T287: tRNA(Ala) [cytosol] <=> tRNA(Ala) [mitochondrion]
443. T155: L-Valine [cytosol] + H+ [cytosol] <=> L-Valine [apicoplast] + H+ [apicoplast]
444. R00670_c: L-Ornithine [cytosol] <=> CO2 [cytosol] + Putrescine [cytosol]
445. Q00189_a: 0.1327 Stearoyl-[acyl-carrier protein] [apicoplast] + 0.1233 Linoleoyl-[acyl-carrier protein] + 0.2482 Oleoyl-[acyl-carrier protein] [apicoplast] + 0.0214 C16520_a + 0.3232 Hexadecanoyl-[acp] [apicoplast] <=> 0.8488 Fatty_acid_PL_ACP
446. R02053_c: Phosphatidylethanolamine [cytosol] + H2O [cytosol] <=> 1-Acyl-sn-glycero-3-phosphoethanolamine [cytosol] + Fatty acid [cytosol]
447. T170: H2O2 [mitochondrion] <=> H2O2 [cytosol]
448. T379: AMP [cytosol] <=> AMP [mitochondrion]
449. R03658_c: ATP [cytosol] + L-Lysine [cytosol] + tRNA(Lys) [cytosol] <=> L-Lysyl-tRNA [cytosol] + Pyrophosphate [cytosol] + AMP [cytosol]
450. R03657_c: ATP [cytosol] + L-Leucine [cytosol] + tRNA(Leu) [cytosol] <=> Pyrophosphate [cytosol] + AMP [cytosol] + L-Leucyl-tRNA [cytosol]
451. R08639_c: D-Glucose 1-phosphate <=> D-Glucose 6-phosphate
452. R00569_a: CTP [apicoplast] + H2O [apicoplast] <=> CDP [apicoplast] + Orthophosphate [apicoplast]
453. T341: D-Fructose 6-phosphate [cytosol] <=> D-Fructose 6-phosphate [apicoplast]
454. Q00154_c: Protein [cytosol] + Fe-S complex [cytosol] <=> Fe-S-protein [cytosol]
455. R00355_c: 2-Oxoglutarate [cytosol] + L-Aspartate [cytosol] <=> L-Glutamate [cytosol] + Oxaloacetate [cytosol]
456. R01321_c: 1,2-Diacyl-sn-glycerol [cytosol] + CDP-choline <=> Phosphatidylcholine [cytosol] + CMP [cytosol]
457. R00899_c: H2O [cytosol] + Cys-Gly [cytosol] <=> Glycine [cytosol] + L-Cysteine [cytosol]
458. Q00060_c: Propenoyl-CoA + Reduced flavoprotein <=> Oxidized flavoprotein + Propanoyl-CoA [cytosol]
459. Q00071_a: Oxygen [apicoplast] + Stearoyl-[acyl-carrier protein] [apicoplast] + Reduced ferredoxin [apicoplast] <=> Oxidized ferredoxin [apicoplast] + Oleoyl-[acyl-carrier protein] [apicoplast] + 2 H2O [apicoplast]
460. Q00186_a: Oxygen [apicoplast] + Oleoyl-CoA [apicoplast] + 2 H+ [apicoplast] + 2 Ferrocytochrome b5 [apicoplast] <=> 2 Ferricytochrome b5 [apicoplast] + Linoleoyl-CoA [apicoplast] + H2O [apicoplast]
461. R00342_m: (S)-Malate [mitochondrion] + NAD+ [mitochondrion] <=> NADH [mitochondrion] + Oxaloacetate [mitochondrion] + H+ [mitochondrion]
462. R01641_c: (2R)-2-Hydroxy-3-(phosphonooxy)-propanal [cytosol] + D-Sedoheptulose 7-phosphate <=> D-Ribose 5-phosphate [cytosol] + D-Xylulose 5-phosphate
463. Q00094_m: Genistein [mitochondrion] + Dimethylallyl diphosphate [mitochondrion] <=> Pyrophosphate [mitochondrion] + lupiwighteone [mitochondrion]
464. R00942_c: Tetrahydrofolate [cytosol] + ATP [cytosol] + L-Glutamate [cytosol] <=> Tetrahydrofolyl-[Glu](2) + Orthophosphate [cytosol] + ADP [cytosol]
465. T60: H+ [cytosol_host] + Calcium [cytosol] <=> Calcium [cytosol_host] + H+ [cytosol]
466. R00719_a: ITP [apicoplast] + H2O [apicoplast] <=> Orthophosphate [apicoplast] + IDP [apicoplast]
467. R01648_c: 2-Oxoglutarate [cytosol] + 4-Aminobutanoate <=> Succinate semialdehyde + L-Glutamate [cytosol]
468. T236: tRNA(Gly) [nucleus] <=> tRNA(Gly) [cytosol]
469. Q00133_c: 8 Isopentenyl diphosphate [cytosol] + trans,trans,cis-Geranylgeranyl diphosphate [cytosol] <=> 8 Pyrophosphate [cytosol] + Dehydrodolichol diphosphate
470. R03018_c: Pantothenate [cytosol] + ATP [cytosol] <=> ADP [cytosol] + D-4'-Phosphopantothenate
471. T217: Protein [cytosol_host] <=> Protein [food_vacuole]
472. Q00176_n: 0.28 UTP [nucleus] + 0.23 GTP [nucleus] + 0.3 ATP [nucleus] + 0.19 CTP [nucleus] <=> Pyrophosphate [nucleus] + tRNA(Trp) [nucleus]
473. R06263_c: Dolichyl beta-D-glucosyl phosphate [cytosol] + G10598_c <=> Dolichyl phosphate [cytosol] + G10599_c